MNXR202742: reaction in the MetaNetX namespace

Reaction: N-(1-deoxy-beta-D-fructopyranos-1-yl)glycine (MNXM1409456) + O2 (MNXM735438) = 2-[(E)-{[(2R,3S,4R,5R)-2,3,4,5-tetrahydroxyoxan-2-yl]methylidene}amino]acetate (MNXM1409458) + H(+) (MNXM1) + H2O2 (MNXM732620)
Mass and charge balanced.
Compounds:
- N-(1-deoxy-beta-D-fructopyranos-1-yl)glycine (MNXM1409456; chebi:228140), C8H15NO7, charge 0, SMILES O=C([O-])C[NH2+]C[C@@]1(O)OC[C@@H](O)[C@@H](O)[C@@H]1O
- O2 (MNXM735438; chebi:15379), O2, charge 0, SMILES O=O
- 2-[(E)-{[(2R,3S,4R,5R)-2,3,4,5-tetrahydroxyoxan-2-yl]methylidene}amino]acetate (MNXM1409458; chebi:228142), C8H12NO7, charge -1, SMILES O=C([O-])C/N=C/[C@@]1(O)OC[C@@H](O)[C@@H](O)[C@@H]1O
- H(+) (MNXM1; mnx:PROTON), H, charge 1, SMILES [H+]
- H2O2 (MNXM732620; chebi:16240), H2O2, charge 0, SMILES [H]OO[H]

The same reaction in each source database:
- Rhea 77799: N-(1-deoxy-beta-D-fructopyranos-1-yl)glycine + O2 = 2-[(E)-{[(2R,3S,4R,5R)-2,3,4,5-tetrahydroxyoxan-2-yl]methylidene}amino]acetate + H2O2 + H(+)
